Reaction: 1-20:5(5Z,8Z,11Z,14Z,17Z)-2-lysophosphatidylcholine + Triacylglycerol (16:1(9Z)/16:1(9Z)/16:1(9Z)) = Phosphatidylcholine(20:5(5Z,8Z,11Z,14Z,17Z)/16:1(9Z)) + 1,2-Diacyl-sn-glycerol (dihexadec-9-enoyl, n-C16:1)
Not balanced or not checked.
Compounds:
- 1-20:5(5Z,8Z,11Z,14Z,17Z)-2-lysophosphatidylcholine (MNXM1091654; biggM:1agpc205)
- Triacylglycerol (16:1(9Z)/16:1(9Z)/16:1(9Z)) (MNXM1094195; biggM:tag1619Z1619Z1619Z)
- Phosphatidylcholine(20:5(5Z,8Z,11Z,14Z,17Z)/16:1(9Z)) (MNXM1093795; biggM:pc205n31619Z)
- 1,2-Diacyl-sn-glycerol (dihexadec-9-enoyl, n-C16:1) (MNXM3774; biggM:12dgr161), C35H64O5, charge 0, SMILES CCCCCCC=CCCCCCCCC(=O)OCC(CO)OC(=O)CCCCCCCC=CCCCCCC

The same reaction in each source database:
- BiGG: 1-20:5(5Z,8Z,11Z,14Z,17Z)-2-lysophosphatidylcholine + Triacylglycerol (16:1(9Z)/16:1(9Z)/16:1(9Z)) = 1,2-Diacyl-sn-glycerol (dihexadec-9-enoyl, n-C16:1) + Phosphatidylcholine(20:5(5Z,8Z,11Z,14Z,17Z)/16:1(9Z))

Names: Phospholipid: diacylglycerol acyltransferase (16:1(9Z)/16:1(9Z)/16:1(9Z))

Source identifiers: BiGG PLDAGAT_HDE_HDE_HDE_PC_6_c
MetaNetX MNXR161377
